MNXR117583: tRNA-dihydrouridine20a/20b synthase [NAD(P)+]

Reaction: NAD(P) (MNXM137) + a 5,6-dihydrouracil20a in tRNA (MNXM14939) = NAD(P)H (MNXM162231) + a uracil20a in tRNA (MNXM22389)
Not balanced or not checked.
Compounds:
- NAD(P) (MNXM137; metacycM:NAD-P-OR-NOP), C21H25N7O14P2*, charge -1, SMILES [*]O[C@@H]1[C@H](O)[C@@H](COP(=O)([O-])OP(=O)([O-])OC[C@H]2O[C@@H]([N+]3=CC=CC(C(N)=O)=C3)[C@H](O)[C@@H]2O)O[C@H]1N1C=NC2=C(N)N=CN=C21
- a 5,6-dihydrouracil20a in tRNA (MNXM14939; metacycM:56-Dihydrouracil20a-in-tRNAs), C9H12N2O12P2*2, charge -2, SMILES [*]OP(=O)([O-])OC[C@H]1O[C@@H](N2CCC(=O)NC2=O)[C@H](O)[C@@H]1OP(=O)([O-])O[*]
- NAD(P)H (MNXM162231; metacycM:NADH-P-OR-NOP), C21H26N7O14P2*, charge -2, SMILES [*]O[C@@H]1[C@H](O)[C@@H](COP(=O)([O-])OP(=O)([O-])OC[C@H]2O[C@@H](N3C=CCC(C(N)=O)=C3)[C@H](O)[C@@H]2O)O[C@H]1N1C=NC2=C1N=CN=C2N
- a uracil20a in tRNA (MNXM22389; metacycM:Uracil20a-in-tRNAs), C9H10N2O12P2*2, charge -2, SMILES [*]OP(=O)([O-])OC[C@H]1O[C@@H](N2C=CC(=O)NC2=O)[C@H](O)[C@@H]1OP(=O)([O-])O[*]
EC numbers: 1.3.1.90 (tRNA-dihydrouridine(20a/20b) synthase [NAD(P)(+)])

The same reaction in each source database:
- MetaCyc RXN-12475: a 5,6-dihydrouracil20a in tRNA + NAD(P)+ <= a uracil20a in tRNA + NAD(P)H + H+
- ModelSEED rxn22935 (tRNA-dihydrouridine20a/20b synthase [NAD(P)+]; Dus4p; RXN-12475.c; tRNA-5,6-dihydrouracil20a/20b:NAD(P)+ oxidoreductase): 56-Dihydrouracil20a-in-tRNAs + NAD-P-OR-NOP = H+ + NADH-P-OR-NOP + Uracil20a-in-tRNAs
